Pathway figure: Signaling pathways and regulatory nodes that indicate novel therapeutic approaches for KRAS mutant NSCLC
Paper: Inhibition of MEK, a canonical KRAS pathway effector in KRAS mutant NSCLC. Rafael Rosell, et al. Transl Lung Cancer Res. 2018 Sep;7(Suppl 3):S183-S186. PMC6193900, F1
Automatic matches of the figure's words to Homo sapiens gene names (unchecked): ERBB3, FGFR1, FRS2, XPO1, KEAP1, CDCP1, WEE1, KRAS, STAT3, SRC, TBK1, FSTL5, YAP1, ECT2, RAC1, HES1, PAK1
